EC 2.7.11.29: [low-density-lipoprotein receptor] kinase

Other names: LDL receptor kinase; low-density-lipoprotein kinase; low-density lipoprotein receptor kinase; low-density-lipoprotein receptor kinase (phosphorylating)
Class: Transferases (EC 2.-.-.-) > Transferring phosphorus-containing groups (EC 2.7.-.-) > Protein-serine/threonine kinases (EC 2.7.11.-)
Reaction catalysed:
- L-seryl-[low-density-lipoprotein receptor] + ATP = O-phospho-L-seryl-[low-density-lipoprotein receptor] + ADP + H(+)
Rhea reactions: L-seryl-[low-density-lipoprotein receptor] + ATP = O-phospho-L-seryl-[low-density-lipoprotein receptor] + ADP + H(+) (RHEA:20329)
Comments:
- Phosphorylates the last serine residue (Ser-833) in the cytoplasmic domain of the low-density lipoprotein receptor.
- Casein can also act as a substrate but with lower affinity.
- GTP can act instead of ATP.
- Formerly EC 2.7.1.131.
